(-)-longiborneol + reduced [NADPH--hemoprotein reductase] + O2 = culmorin + oxidized [NADPH--hemoprotein reductase] + H2O + H(+)
Rhea reaction RHEA:83903

Left side:
- (-)-longiborneol [(−)-longiborneol]: CHEBI:233473; formula C15H26O, charge 0; SMILES CC1(C)CCC[C@]2(C)[C@H]3CC[C@]2(C)[C@H](O)[C@H]31
- reduced [NADPH--hemoprotein reductase]: GENERIC:11964; reactive part FMNH2 (CHEBI:57618)
- O2 [dioxygen]: CHEBI:15379; formula O2, charge 0; SMILES O=O
Right side:
- culmorin: CHEBI:143197; formula C15H26O2, charge 0; SMILES CC1(C)CCC[C@]2(C)[C@@H]3[C@H]1[C@@H](O)[C@@]2(C)C[C@H]3O
- oxidized [NADPH--hemoprotein reductase]: GENERIC:11965; reactive part FMN (CHEBI:58210)
- H2O [water]: CHEBI:15377; formula H2O, charge 0; SMILES O
- H(+) [hydron]: CHEBI:15378; formula H, charge 1; SMILES [H+]
Reaction SMILES (left to right): [H][C@]12CC[C@]3(C)[C@H](O)[C@@]1([H])C(C)(C)CCC[C@]23C.CC1=C(C)C=C2C(=C1)NC1=C(NC(=O)NC1=O)N2C[C@H](O)[C@H](O)[C@H](O)COP(=O)([O-])[O-].O=O>>[H][C@]12[C@H](O)C[C@]3(C)[C@H](O)[C@@]1([H])C(C)(C)CCC[C@]23C.CC1=C(C)C=C2C(=C1)/N=C1/C(=O)[N-]C(=O)N=C1N2C[C@H](O)[C@H](O)[C@H](O)COP(=O)([O-])[O-].[H]O[H].[H+]
Status: approved, chemically balanced.

Enzymes curated in Swiss-Prot (1 proteins, 1 organisms):
- Gibberella zeae (strain ATCC MYA-4620 / CBS 123657 / FGSC 9075 / NRRL 31084 / PH-1) (Wheat head blight fungus) (Fusarium graminearum): CLM2, Cytochrome P450 monooxygenase CLM2 (A0A098D1J7; physiological direction left-to-right; curator inference; PMID:26673640)

Literature: PMID:26673640
